betanidin degradation (MetaCyc pathway; reactions matched in BKMS-react)

1. betanidin + hydrogen peroxide = betanidin quinone + H2O
   enzyme: peroxidase (EC 1.11.1.7) [Homo sapiens EPX, LPO; Mus musculus Epx, Lpo; Arabidopsis thaliana PER10, PER11, PER12, PER13, PER14, PER15, PER16, PER17, PER18, PER19, PER1, PER20]
   note: natural substrates
   ids: MetaCyc RXN-8635
Gene names in square brackets are Swiss-Prot proteins with that EC number.